Enkur (MGI:MGI:1918483)
GO-CAM causal activity model. Organism: Mus musculus.

Annotated activities:
- Enkur has calmodulin binding [direct assay: PMID 15385169]
- Enkur acts causally upstream of or within establishment of left/right asymmetry [mutant phenotype: PMID 29257953]
- Enkur acts causally upstream of or within flagellated sperm motility [mutant phenotype: PMID 29733335]
- Enkur has protein binding; input Trpc5 [physical interaction: PMID 15385169]
- Enkur has protein binding; input Pik3r1 [physical interaction: PMID 15385169]
- Enkur has protein binding; input Trpc1 [physical interaction: PMID 15385169]
- Enkur has protein binding; input Trpc2 [physical interaction: PMID 15385169]
- Enkur has protein binding; input Pik3r2 [physical interaction: PMID 15385169]
Other statements:
- Enkur (located in 9+0 motile cilium (part of node)) [direct assay: PMID 29257953]
- Enkur (located in 9+2 motile cilium (part of multiciliated columnar cell of tracheobronchial tree)) [direct assay: PMID 29257953]
- Enkur (located in acrosomal vesicle) [direct assay: PMID 15385169]
- Enkur (located in sperm flagellum) [mass spectrometry: PMID 29733335]
- Enkur (located in sperm principal piece) [direct assay: PMID 15385169]